Reactions and enzymes of one metabolic pathway
- fumarate-(S)-2,3-diaminopropanoate ligase (EC 6.3.2.46): ATP + fumarate + L-2,3-diaminopropanoate = AMP + diphosphate + N3-fumaroyl-L-2,3-diaminopropanoate
   note: natural substrates
   ids: MetaCyc RXN-16290; BRENDA BR51256
- dapdiamide synthase (EC 6.3.2.47): ATP + 3-({[(2R,3R)-3-carbamoyloxiran-2-yl]carbonyl}amino)-L-alanine + L-valine = ADP + phosphate + 3-({[(2R,3R)-3-carbamoyloxiran-2-yl]carbonyl}amino)-L-alanyl-L-valine
   note: natural substrates
   ids: MetaCyc RXN-16294,RXN-16991; BRENDA BR51329
- dapdiamide synthase (EC 6.3.2.47): ATP + 3-{[(2E)-4-amino-4-oxobut-2-enoyl]amino}-L-alanine + L-valine = ADP + phosphate + 3-{[(2E)-4-amino-4-oxobut-2-enoyl]amino}-L-alanyl-L-valine
   note: natural substrates
   ids: MetaCyc RXN-16291; BRENDA BR51330
- dapdiamide synthase (EC 6.3.2.47): ATP + 3-{[(2E)-4-amino-4-oxobut-2-enoyl]amino}-L-alanine + L-isoleucine = ADP + phosphate + 3-{[(2E)-4-amino-4-oxobut-2-enoyl]amino}-L-alanyl-L-isoleucine
   note: natural substrates
   ids: MetaCyc RXN-16292; BRENDA BR51331
- dapdiamide synthase (EC 6.3.2.47): ATP + 3-{[(2E)-4-amino-4-oxobut-2-enoyl]amino}-L-alanine + L-leucine = ADP + phosphate + 3-{[(2E)-4-amino-4-oxobut-2-enoyl]amino}-L-alanyl-L-leucine
   note: natural substrates
   ids: MetaCyc RXN-16293; BRENDA BR51332
- L-serine kinase (ATP) (EC 2.7.1.225): ATP + L-serine = ADP + O-phospho-L-serine
   note: natural substrates
   ids: MetaCyc RXN-19819; SABIO-RK 16166; BRENDA BR52693
- no enzyme assigned: N-3-fumaroyl-L-2,3-diaminopropanoate + L-glutamine + ATP + H2O = N-3-fumaramoyl-L-2,3-diaminopropanoate + L-glutamate + AMP + diphosphate + H+
   note: natural substrates
   ids: MetaCyc RXN-16985
-  (EC 1.14.11.M2): N-3-fumaramoyl-(S)-2,3-diaminopropanoyl-[DdaD non-ribosomal peptide synthase] + 2-oxoglutarate + dioxygen = N-3-(R,R)-epoxysuccinamoyl-(S)-2,3-diaminopropanoyl-[DdaD non-ribosomal peptide synthase] + succinate + CO2
   note: natural substrates, generic, protein
   ids: MetaCyc RXN-16989
- N-(2-amino-2-carboxyethyl)-L-glutamate synthase (EC 2.5.1.140): O-phospho-L-serine + L-glutamate = N-[(2S)-2-amino-2-carboxyethyl]-L-glutamate + phosphate
   note: natural substrates
   ids: MetaCyc RXN-18395; BRENDA BR52061
-  (EC 2.7.7): N-3-fumaramoyl-L-2,3-diaminopropanoate + ATP + H+ = N-3-fumaramoyl-(S)-2,3-diaminopropanoyl-adenylate + diphosphate
   note: natural substrates
   ids: MetaCyc RXN-16988
-  (EC 3.1.2): N-3-(R,R)-epoxysuccinamoyl-(S)-2,3-diaminopropanoyl-[DdaD non-ribosomal peptide synthase] + H2O = N-3-(R,R)-epoxysuccinamoyl-(S)-2,3-diaminopropanoate + DdaD non-ribosomal peptide synthase + H+
   note: natural substrates, generic, protein
   ids: MetaCyc RXN-16990
- N-[(2S)-2-amino-2-carboxyethyl]-L-glutamate dehydrogenase (EC 1.5.1.51): N-[(2S)-2-amino-2-carboxyethyl]-L-glutamate + NAD+ + H2O = 2-oxoglutarate + L-2,3-diaminopropanoate + NADH + H+
   note: natural substrates
   ids: MetaCyc RXN-18393; BRENDA BR51928
-  (EC 2.3.1): N-3-fumaramoyl-(S)-2,3-diaminopropanoyl-adenylate + DdaD non-ribosomal peptide synthase = N-3-fumaramoyl-(S)-2,3-diaminopropanoyl-[DdaD non-ribosomal peptide synthase] + AMP + H+
   note: natural substrates, generic, protein
   ids: MetaCyc RXN-16987
Gene names in square brackets are Swiss-Prot proteins with that EC number.

Pathway: dapdiamides biosynthesis (MetaCyc pathway; reactions matched in BKMS-react)